Possible Homo sapiens genes, matched automatically to the figure's text: GYS1, PIAS3, STAM2, MAP3K11, PTPN2, JAK1, PTPN6, STAT1, SRF, FHL1, PTPN11, AKT1, HRAS, IRF9, RAF1, CREBBP, RHOA, GRB2, IRS2, MTOR, PIK3R5, SPIB, GNAT2, NCF1, RPL10, GFAP, SLC26A3, HNRNPK
Possible Mus musculus genes, matched automatically to the figure's text: Gys1, Pias3, Stam2, Map3k11, Ptpn2, Jak1, Ptpn6, Stat1, Srf, Fhl1, Ptpn11, Akt1, Hras, Irf9, Raf1, Crebbp, Rhoa, Grb2, Irs2, Mtor, Pik3r5, Spib, Gnat2, Ncf1, Rpl10, Gfap, Slc26a3, Hnrnpk

Caption: Blue lines indicate binding, green lines indicate activation and red lines indicate inhibition, whereas purple lines indicate catalysis, pink lines indicate posttranslational modification, yellow lines indicate transcriptional regulation and black lines indicate a generic reaction. Arrows indicate a positive action, bars indicate a negative action and ball-ends indicate a directional interaction of unknown nature. Proteins are represented by gene names. The network was generated by STRING 10.0 [].
Paper: Phosphoproteome profiling reveals critical role of JAK-STAT signaling in maintaining chemoresistance in breast cancer. Augusto S. Nascimento, et al. Oncotarget. 2017 Dec 29;8(70):114756-114768. PMC5777730, F8
Pathway figure: Phosphoproteome profiling reveals critical role of JAK-STAT signaling in maintaining chemoresistance in breast cancer
